# Adenine phosphoribosyltransferase deficiency
KEGG disease H00195
Also called: 2,8-Dihydroxyadenine urolithiasis
Category: Inherited metabolic disorder

Adenine phosphoribosyltransferase deficiency (APRTD) is an autosomal recessive disorder of purine metabolism and causes urolithiasis due to accumulation of the insoluble purine 2,8-dihydroxyadenine.

## Genes
* APRT (adenine phosphoribosyltransferase)

## Pathways
* Purine metabolism (hsa00230)

## Networks
* Purine salvage pathway (nt06027)

## Classification
* Human diseases in ICD-11 classification > 05 Endocrine, nutritional or metabolic diseases > Metabolic disorders > Inborn errors of metabolism > 5C55  Inborn errors of purine, pyrimidine or nucleotide metabolism
* Pathway-based classification of diseases > Nucleotide metabolism > nt06027  Purine salvage pathway

## Cross-references
* ICD-11: 5C55.0Y
* MeSH: C538228
* OMIM: 614723

## References
* Taniguchi A et al. Identification of two novel mutations in adenine phosphoribosyltransferase gene in patients with 2,8-dihydroxyadenine urolithiasis. Nucleosides Nucleotides Nucleic Acids 23:1141-5 (2004) doi:10.1081/NCN-200027393
* Silva M et al. Three-dimensional structure of human adenine phosphoribosyltransferase and its relation to DHA-urolithiasis. Biochemistry 43:7663-71 (2004) doi:10.1021/bi0360758
* Deng L et al. 2,8-Dihydroxyadenine urolithiasis in a patient with considerable residual adenine phosphoribosyltransferase activity in cell extracts but with mutations in both copies of APRT. Mol Genet Metab 72:260-4 (2001) doi:10.1006/mgme.2000.3142
